# Everolimus (JAN/USAN/INN)
KEGG drug D02714
Also called: Afinitor (TN); Votubia (TN); Zortress (TN)

Properties:
* Formula: C53H83NO14
* Exact mass: 957.5814
* Mol weight: 958.22

Efficacy:
* Antineoplastic, Immunosuppressant, mTOR inhibitor

Diseases:
* Breast cancer (HR positive, HER2 negative)
* Pancreatic neuroendocrine tumor
* Renal cell carcinoma
* Tuberous sclerosis complex-associated renal angiomyolipoma
* Tuberous sclerosis complex-associated subependymal giant cell astrocytoma
* Organ rejection in kidney transplantation
* Organ rejection in liver transplantation

Targets:
* MTOR

Pathways of the targets:
* ErbB signaling pathway (hsa04012)
* mTOR signaling pathway (hsa04150)
* Pathways in cancer (hsa05200)
* Breast cancer (hsa05224)

Networks:
* Breast cancer (nt06270)

Metabolism:
* Enzyme: CYP3A4
* Transporter: ABCB1

Class:
* Antineoplastic
* DG01597  mTOR inhibitor
* Metabolizing enzyme substrate
* DG01633  CYP3A/CYP3A4 substrate
* DG02913  CYP3A4 substrate
* Transporter substrate
* DG01665  ABCB1 substrate

Classification:
* Anatomical Therapeutic Chemical (ATC) classification > L ANTINEOPLASTIC AND IMMUNOMODULATING AGENTS > L01 ANTINEOPLASTIC AGENTS > L01E PROTEIN KINASE INHIBITORS > L01EG Mammalian target of rapamycin (mTOR) kinase inhibitors > L01EG02 Everolimus
* Anatomical Therapeutic Chemical (ATC) classification > L ANTINEOPLASTIC AND IMMUNOMODULATING AGENTS > L04 IMMUNOSUPPRESSANTS > L04A IMMUNOSUPPRESSANTS > L04AH Mammalian target of rapamycin (mTOR) kinase inhibitors > L04AH02 Everolimus
* USP drug classification > Antineoplastics > Molecular Target Inhibitors > mTOR Inhibitors > Everolimus
* USP drug classification > Immunological Agents > Immunosuppressants > mTOR Inhibitors > Everolimus
* Therapeutic category of drugs in Japan > 3  Agents affecting metabolism > 39  Other agents affecting metabolism > 399  Miscellaneous > 3999  Others
* Therapeutic category of drugs in Japan > 4  Agents affecting cellular function > 42  Antineoplastics > 429  Miscellaneous > 4291  Other Antitumors
* Drug groups > Antineoplastic > DG01597  mTOR inhibitor
* Drug groups > Metabolizing enzyme substrate > DG01633  CYP3A/CYP3A4 substrate > DG02913  CYP3A4 substrate
* Drug groups > Transporter substrate > DG01665  ABCB1 substrate
* Target-based classification of drugs > Protein kinases > Serine/threonine kinases > Other > MTOR
* New drug approvals in the USA [br08319.html] > New molecular entities and new therapeutic biological products
* New drug approvals in Europe [br08329.html] > European public assessment reports (EPAR) authorised medicine
* New drug approvals in Japan [br08318.html] > Drugs with new active ingredients
* New drug approvals in the USA, Europe and Japan [br08328.html] > Approval dates by FDA, EMA and PMDA
* Drug metabolizing enzymes and transporters [br08309.html] > Drug metabolizing enzymes
* Drug metabolizing enzymes and transporters [br08309.html] > Drug transporters
* Pharmacogenomic biomarkers [br08341.html] > Somatic variations in targeted cancer therapies

Comment:
* Rapamycin derivative
* Therapeutic category: 3999 4291
* ATC code: L01EG02 L04AH02
* Product: D02714<JP/US>

Cross-references:
* CAS: 159351-69-6
* PubChem: 17396881
* ChEBI: 68478
* LigandBox: D02714
